A pathway in Danio rerio.

Interactions:
- (saturated fatty acids, unsaturated fatty acids, Clofibrate, eicosanoid, NSAIDs) -> pparab [nucleus]
- (pparab, rxrga) drives transcription or translation of (pltp, apoa1a)
- (pparab, rxrga) drives transcription or translation of (scd, fads2, scdb)
- (pparab, rxrga) drives transcription or translation of (cyp7a1, cyp8b1 (cyp8b1.1), nr1h3, cyp27a1.4, si:dkey-91i10.3 (cyp27a3), cyp27a1.2)
- (pparab, rxrga) drives transcription or translation of (dbi, fabp1a, fabp3, slc27a1a, cd36, lpl (lpla), acsbg1, acs14b (acsl4b), acsbg2, acs14a (acsl4a), acs11b (acsl1b), acs15 (acsl5), acs11a (acsl1a), acs13b (acsl3b), acs16 (acsl6), acs13a (acsl3a), slc27a4, slc27a1b)
- (pparab, rxrga) drives transcription or translation of (acox3, acadl, ehhadh, cpt1aa, cpt1ab, cpt2, acaa1, scp2a, acox1, acadm)
- (pparab, rxrga) drives transcription or translation of (angpt14 (angptl4), plin2, adipoqa, adipoqb, sorbs1)
- (pltp, apoa1a) -> Lipid metabolism
- (scd, fads2, scdb) -> Lipid metabolism
- (cyp7a1, cyp8b1 (cyp8b1.1), nr1h3, cyp27a1.4, si:dkey-91i10.3 (cyp27a3), cyp27a1.2) -> Lipid metabolism
- (dbi, fabp1a, fabp3, slc27a1a, cd36, lpl (lpla), acsbg1, acs14b (acsl4b), acsbg2, acs14a (acsl4a), acs11b (acsl1b), acs15 (acsl5), acs11a (acsl1a), acs13b (acsl3b), acs16 (acsl6), acs13a (acsl3a), slc27a4, slc27a1b) -> Lipid metabolism
- (acox3, acadl, ehhadh, cpt1aa, cpt1ab, cpt2, acaa1, scp2a, acox1, acadm) -> Lipid metabolism
- (angpt14 (angptl4), plin2, adipoqa, adipoqb, sorbs1) -> Adipocyte differentiation
- VLDL Chylomicron -> VLDL Chylomicron (catalysed by (slc27a1a, zgc:101540, slc27a4, slc27a6, slc27a1b); dashed line)
- VLDL Chylomicron -> VLDL Chylomicron (catalysed by cd36; dashed line)
- VLDL Chylomicron binds (fabp3, fabp2, fabp7b, fabp6, fabp7a, fabp1a)
- (fabp3, fabp2, fabp7b, fabp6, fabp7a, fabp1a) -> (saturated fatty acids, unsaturated fatty acids, Clofibrate, eicosanoid, NSAIDs) (dashed line)
- (fabp3, fabp2, fabp7b, fabp6, fabp7a, fabp1a) -> unsaturated fatty acids (dashed line)
- unsaturated fatty acids -> pparab [nucleus]
- 9-cis-Retinoic acid -> rxrga [nucleus]
- (pparab, rxrga) drives transcription or translation of (ilk, pdpk1b)
- (pparab, rxrga) drives transcription or translation of (si:ch211-202a12.4, ubb, ubc)
- (ilk, pdpk1b) -> Cell survival
- (si:ch211-202a12.4, ubb, ubc) -> Ubiquitination
- (thiazolidinediones, unsaturated fatty acids, NSAIDs, eicosanoid) -> pparab [nucleus]
- (pparab, rxrga) drives transcription or translation of (pck1, pck2, aqp7, zgc:172295)
- (pck1, pck2, aqp7, zgc:172295) -> [Gluconeogenesis]

Genes and proteins (61): pparab, cd36, pltp, slc27a1a, scd, zgc:101540, slc27a4, apoa1a, acox3, slc27a6, fabp3, acadl, slc27a1b, angptl4, fabp2, fabp7b, fabp6, fabp7a, fabp1a, rxrga, fads2, cyp7a1, cyp8b1.1, nr1h3, cyp27a1.4, dbi, lpla, acsbg1, acsl4b, acsbg2, acsl4a, acsl1b, acsl5, acsl1a, acsl3b, acsl6, acsl3a, cyp27a3, cyp27a1.2, scdb, ehhadh, cpt1aa, cpt1ab, cpt2, acaa1, scp2a, acox1, acadm, plin2, adipoqa, adipoqb, sorbs1, ilk, pdpk1b, si:ch211-202a12.4, ubb, ubc, pck1, pck2, aqp7, zgc:172295

Metabolites: saturated fatty acids, unsaturated fatty acids, Clofibrate, 9-cis-Retinoic acid, eicosanoid, thiazolidinediones, VLDL Chylomicron, NSAIDs

This is the pathway: PPAR signaling pathway
Organism: Danio rerio. WikiPathways WP4020.
Classified as: peroxisome proliferator-activated receptor signaling pathway

Peroxisome proliferator-activated receptors (PPARs) are nuclear hormone receptors that are activated by fatty acids and their derivatives. PPAR has three subtypes (PPARalpha, beta/delta, and gamma) showing different expression patterns in vertebrates. Each of them is encoded in a separate gene and binds fatty acids and eicosanoids. PPARalpha plays a role in the clearance of circulating or cellular lipids via the regulation of gene expression involved in lipid metabolism in liver and skeletal muscle. PPARbeta/delta is involved in lipid oxidation and cell proliferation. PPARgamma promotes adipocyte differentiation to enhance blood glucose uptake.

Source KEGG.

Linked pathways: Gluconeogenesis; Adipocyokine signaling pathway
Diagram labels: Nucleus; Liver / Skeletal muscle; Lipid transport; Lipogenesis; Cholesterol metabolism; Fatty acid transport; Skeletal muscle / Adipocyte; Fatty acid oxidation; Adipocyte; Ligand; Target gene; Transciption factor
Notes on components:
- thiazolidinediones: Should be thiazolidine derivative
References:
- Takahashi N et al. (2005) [The structures and functions of peroxisome proliferator-activated receptors (PPARs)]. Nihon Rinsho. PMID 15828220
- Fujii H (2005) [PPARs-mediated intracellular signal transduction]. Nihon Rinsho. PMID 15828221
- Takada I et al. (2005) [PPARs target genes]. Nihon Rinsho. PMID 15828222
- Inoue H (2005) [Endogenous ligands for PPARs]. Nihon Rinsho. PMID 15828223
- Feige JN et al. (2006) From molecular action to physiological outputs: peroxisome proliferator-activated receptors are nuclear receptors at the crossroads of key cellular functions. Prog Lipid Res. PMID 16476485
- Desvergne B et al. (2006) Transcriptional regulation of metabolism. Physiol Rev. PMID 16601267
- Mandard S et al. (2004) Peroxisome proliferator-activated receptor alpha target genes. Cell Mol Life Sci. PMID 14999402
- Desvergne B et al. (1999) Peroxisome proliferator-activated receptors: nuclear control of metabolism. Endocr Rev. PMID 10529898
- Savage DB (2005) PPAR gamma as a metabolic regulator: insights from genomics and pharmacology. Expert Rev Mol Med. PMID 15673477
- Semple RK et al. (2006) PPAR gamma and human metabolic disease. J Clin Invest. PMID 16511590
- Lehrke M et al. (2005) The many faces of PPARgamma. Cell. PMID 16360030
- Hauner H (2002) The mode of action of thiazolidinediones. Diabetes Metab Res Rev. PMID 11921433